Reaction: O2 + 2-Hexaprenyl-6-methoxyphenol <-> H2O + 2-Hexaprenyl-6-methoxy-1,4-benzoquinone (SABIO-RK)
Pathways: Ubiquinone and other terpenoid-quinone biosynthesis
KEGG Reaction: R04982